MNXR118810: reaction in the MetaNetX namespace

Reaction: a protopanaxatriol-type ginsenoside with a single glucosyl at position 6 (MNXM148009) + monosaccharide (MNXM19454) = a protopanaxatriol-type ginsenoside with two glycosyl residues at position 6 (MNXM148011) + H2O (WATER)
Not balanced or not checked.

The same reaction in each source database:
- MetaCyc RXN-14624: a protopanaxatriol-type ginsenoside with two glycosyl residues at position 6 + H2O = a protopanaxatriol-type ginsenoside with a single glucosyl at position 6 + a monosaccharide
